Automatic matches of the figure's words to Homo sapiens gene names (unchecked): SMURF1, DUSP6, ELK1, SRF, PDK1

Caption: Crosstalk of BMP and neurotrophin signaling in neurons. Through differential phosphorylation, Smad1 serves as a converging node to maintain a balanced ratio of ERK/pERK. BMPs signal through C-terminal phosphorylation of Smad1, which then makes nuclear entry and regulates transcription of downstream targets, such as Erk1 and Erk2. Neurotrophin stimulation leads to ERK/MAPK-mediated linker phosphorylation of Smad1, which in turn upregulates DUSP6, an ERK-specific phosphatase, thereby reducing pErk levels and constituting a negative feedback loop. PI3K signaling can induce Smad1, while GSK-mediated linker phosphorylation of Smad1 marks it for proteasome degradation via Smurf1-dependent polyubiquitination pathway. BDNF can also stimulate intra-axonal translation of Smads, which are then translocated to soma to be activated by BMP signalosomes, thereby connecting retrograde signaling of BDNF and BMP.
Paper: BMP Signaling in Axon Regeneration. Jian Zhong, et al. Curr Opin Neurobiol. ;0:127-134. PMC4122622, Figure 1
Pathway figure: Crosstalk of BMP and neurotrophin signaling in neurons
